RHEA:20105: ADP-specific phosphofructokinase

Enzyme classification: EC 2.7.1.146, ADP-specific phosphofructokinase
Equation: beta-D-fructose 6-phosphate + ADP = beta-D-fructose 1,6-bisphosphate + AMP + H(+)
Participants:
- beta-D-fructose 6-phosphate [β-D-fructofuranose 6-phosphate(2−)]: CHEBI:57634; formula C6H11O9P, charge -2; SMILES O=P([O-])([O-])OC[C@H]1O[C@](O)(CO)[C@@H](O)[C@@H]1O
- ADP [ADP(3−)]: CHEBI:456216; formula C10H12N5O10P2, charge -3; SMILES Nc1ncnc2c1ncn2[C@@H]1O[C@H](COP(=O)([O-])OP(=O)([O-])[O-])[C@@H](O)[C@H]1O
- beta-D-fructose 1,6-bisphosphate [β-D-fructofuranose 1,6-bisphosphate(4−)]: CHEBI:32966; formula C6H10O12P2, charge -4; SMILES O=P([O-])([O-])OC[C@H]1O[C@](O)(COP(=O)([O-])[O-])[C@@H](O)[C@@H]1O
- AMP [adenosine 5'-monophosphate(2−)]: CHEBI:456215; formula C10H12N5O7P, charge -2; SMILES Nc1ncnc2c1ncn2[C@@H]1O[C@H](COP(=O)([O-])[O-])[C@@H](O)[C@H]1O
- H(+) [hydron]: CHEBI:15378; formula H, charge 1; SMILES [H+]
Reaction SMILES (left to right): O=P([O-])([O-])OC[C@H]1O[C@](O)(CO)[C@@H](O)[C@@H]1O.NC1=NC=NC2=C1N=CN2[C@@H]1O[C@H](COP(=O)([O-])OP(=O)([O-])[O-])[C@@H](O)[C@H]1O>>O=P([O-])([O-])OC[C@H]1O[C@](O)(COP(=O)([O-])[O-])[C@@H](O)[C@@H]1O.NC1=NC=NC2=C1N=CN2[C@@H]1O[C@H](COP(=O)([O-])[O-])[C@@H](O)[C@H]1O.[H+]
Status: approved, chemically balanced.
Gene Ontology function: GO:0043844 ADP-specific phosphofructokinase activity
Cross-references: KEGG R05805; MetaCyc R302-RXN

Enzymes curated in Swiss-Prot (8 proteins, 8 organisms):
- Methanocaldococcus jannaschii (strain ATCC 43067 / DSM 2661 / JAL-1 / JCM 10045 / NBRC 100440) (Methanococcus jannaschii): pfkC, Bifunctional ADP-specific glucokinase/phosphofructokinase (Q58999)
- Methanosarcina acetivorans (strain ATCC 35395 / DSM 2834 / JCM 12185 / C2A): pfkC, ADP-specific phosphofructokinase (P58847; by sequence model)
- Pyrococcus abyssi (strain GE5 / Orsay): pfkC, ADP-specific phosphofructokinase (Q9V1A6; by sequence model)
- Pyrococcus furiosus (strain ATCC 43587 / DSM 3638 / JCM 8422 / Vc1): pfkC, ADP-specific phosphofructokinase (Q9V2Z7)
- Pyrococcus horikoshii (strain ATCC 700860 / DSM 12428 / JCM 9974 / NBRC 100139 / OT-3): pfkC, ADP-specific phosphofructokinase (O59355; by sequence model)
- Thermococcus kodakarensis (strain ATCC BAA-918 / JCM 12380 / KOD1) (Pyrococcus kodakaraensis (strain KOD1)): pfkC, ADP-specific phosphofructokinase (Q5JD05; by sequence model)
- Thermococcus litoralis: pfkC, ADP-specific phosphofructokinase (Q977Q3; by sequence model)
- Thermococcus zilligii: pfkC, ADP-specific phosphofructokinase (Q9HH12; by sequence model)

Literature: PMID:10409652
